CYP39, CYP46 and CYP51 families
Class: enzyme

Members:
CYP39A1: CYP39A1 (cytochrome P450 family 39 subfamily A member 1)
CYP46A1: CYP46A1 (cytochrome P450 family 46 subfamily A member 1)
CYP51A1: CYP51A1 (cytochrome P450 family 51 subfamily A member 1)